rfng (ZFIN:ZDB-GENE-030131-5418)
Organism: Danio rerio
Type: Gene Ontology causal activity model

Annotated activities:
- rfng acts causally upstream of or within fourth ventricle development [mutant phenotype: PMID 18191121]
- rfng acts causally upstream of or within hindbrain development [mutant phenotype: PMID 15659486]
- rfng acts causally upstream of or within rhombomere boundary formation [mutant phenotype: PMID 22764046]
- rfng acts causally upstream of or within brain segmentation [mutant phenotype: PMID 15659486]